Reaction: alpha-Aminoadipate carrier protein LysW (MNXM10647) + ATP (MNXM3) + L-glutamate (MNXM741173) = C-terminal-gamma-(L-glutamyl)-L-glutamyl group (MNXM147039) + ADP (MNXM40333) + phosphate (MNXM9)
Not balanced or not checked.

The same reaction in each source database:
- KEGG: L-Glutamate + alpha-Aminoadipate carrier protein LysW + ATP <=> LysW-L-glutamate + ADP + Orthophosphate
- ModelSEED: ATP + L-Glutamate + alpha-Aminoadipate carrier protein LysW = ADP + Phosphate + H+ + LysW-L-glutamate

Names: LysW:L-glutamate ligase (ADP-forming); glutamate--[amino group carrier protein] ligase
EC numbers: 6.3.2.60 (glutamate--[amino group carrier protein] ligase); 6.3.2.M4
Source identifiers: KEGG R10929, ModelSEED rxn41791
MetaNetX MNXR114238
